Organism: Aquifex pyrophilus

Member: Glutamate racemase, gene murI, UniProt P56868, EC 5.1.1.3
  L-glutamate = D-glutamate [RHEA:12813] PMID:10331867, PMID:10484173
  Evidence for the pathway: by sequence model

Pathway: peptidoglycan biosynthesis (cell wall biogenesis) in Aquifex pyrophilus.
